Pathway figure: Opposing actions of extracellular versus intracellular Hsp70 on NFKB pathway activation
Paper: Mediators and mechanisms of heat shock protein 70 based cytoprotection in obstructive nephropathy. Luciana Mazzei, et al. Cell Stress Chaperones. 2015 Nov;20(6):893-906. PMC4595437, Fig. 2
Automatic matches of the figure's words to Homo sapiens gene names (unchecked): CHUK, IKBKB, TLR4, NFKB1, IKBKG

Caption: Opposing actions of extracellular versus intracellular Hsp70 on NF-κB pathway activation. Extracellular Hsp70 contributes to the inflammatory response through acting as a ligand for TLR4 via which it results in activation of the NF-κB pathway (1). Intracellular Hsp70 blocks NF-κB activation and p50/p65 nuclear translocation through inhibition of IKK mediated IκB phosphorylation. Hsp70 heat shock protein 70, TLR4 Toll-like receptor 4, NF-κB nuclear factor kappaB, IKK IκB kinase
